MNXR166662: reaction in the MetaNetX namespace

Reaction: reduced [NADPH--hemoprotein reductase] + N-hydroxy-L-isoleucine + O2 = oxidized [NADPH--hemoprotein reductase] + N,N-dihydroxy-L-isoleucine + H2O
Not balanced or not checked.
Compounds:
- reduced [NADPH--hemoprotein reductase] (MNXM1090405; rheaG:11964)
- N-hydroxy-L-isoleucine (MNXM3068; chebi:61131), C6H12NO3, charge -1, SMILES CC[C@H](C)[C@H](NO)C(=O)[O-]
- O2 (MNXM735438; chebi:15379), O2, charge 0, SMILES O=O
- oxidized [NADPH--hemoprotein reductase] (MNXM1090406; rheaG:11965)
- N,N-dihydroxy-L-isoleucine (MNXM3056; chebi:61133), C6H12NO4, charge -1, SMILES CC[C@H](C)[C@@H](C(=O)[O-])N(O)O
- H2O (WATER; mnx:WATER), H2O, charge 0, SMILES [H]O[H]

The same reaction in each source database:
- Rhea 30483: N-hydroxy-L-isoleucine + reduced [NADPH--hemoprotein reductase] + O2 = N,N-dihydroxy-L-isoleucine + oxidized [NADPH--hemoprotein reductase] + H2O + H(+)
